The Meckel Syndrome Protein (Meckelin) Family (TC 9.B.77)
=========================================================

Transporter Classification Database family. Class 9: Incompletely Characterized Transport Systems; subclass 9.B: Putative transport proteins.

Meckel-Gruber syndrome is a severe autosomal, recessively inherited disorder characterized by bilateral renal cystic dysplasia, developmental defects of the central nervous system (most commonly occipital encephalocele), hepatic ductal dysplasia and cysts and polydactyly. MKS is genetically heterogeneous, with three loci mapped: MKS1, 17q21-24; MKS2, 11q13 and MKS3. MKS3 is syntenic to the Wpk locus in rat, which is a model for polycystic kidney disease, agenesis of the corpus callosum and hydrocephalus. Positional cloning of the Wpk gene suggested a MKS3 candidate gene, TMEM67, for which pathogenic mutations for five MKS3-linked consanguineous families have been identified (Smith et al., 2006). MKS3 is a previously uncharacterized, evolutionarily conserved gene that is expressed at moderate levels in fetal brain, liver and kidney but has widespread, low levels of expression. It encodes a 995-amino acid seven-transmembrane protein of unknown function (Smith et al., 2006). MKS3 domains show sequence similarity to zinc finger domains, insect antifreeze domains, neurohypophysial hormones, Bowman-Birk serine proteases, and Leishmanolysin family proteins. These proteins are found in eukaryotes and may prove to be receptors. Their topology resembles one-half of RND transporters.